Type: synthetic organic, approved drug

Targets:
- Sodium/glucose cotransporter 1 [SLC5A1] (inhibitor, inhibition; pIC50 5.7; human; PMID 22139434)
- Sodium/glucose cotransporter 1 [Slc5a1] (inhibitor, inhibition; pIC50 5.9; mouse; PMID 22139434)
- Sodium/glucose cotransporter 1 [Slc5a1] (inhibitor, inhibition; pIC50 5.9; rat; PMID 22139434)
- Sodium/glucose cotransporter 2 [SLC5A2] (inhibitor, inhibition, selective; pIC50 8.1; human; PMID 22139434)
- Sodium/glucose cotransporter 2 [Slc5a2] (inhibitor, inhibition, selective; pIC50 8.2; mouse; PMID 22139434)
- Sodium/glucose cotransporter 2 [Slc5a2] (inhibitor, inhibition, selective; pIC50 8.2; rat; PMID 22139434)

Ligand: ipragliflozin